One subsystem of iAM_Pk459, a genome-scale metabolic model of Plasmodium knowlesi strain H: 1 reaction and 1 gene.
The model file names no subsystems; reactions are grouped by the subsystem or pathway that their identifiers have in BiGG, VMH, KEGG or MetaCyc, so a group may be only a fragment of its pathway.

1. R05611
   All-trans-Heptaprenyl diphosphate + Isopentenyl diphosphate -> All-trans-Octaprenyl diphosphate + Diphosphate  (cytosol)
   Genes: PKNH_0418400

Subsystem: Ubiquinone and other terpenoid-quinone biosynthesis